5 reactions in ModelSEED biochemistry, ordered through shared intermediates.

1. rxn41224 | unnamed reaction | ATP + Phycite <=> ADP + H+ + (2R,3S)-4-(phosphonatooxy)butane-1,2,3-triol | EC 2.7.1.215; dG'0 -2.6 +/- 0.4 kcal/mol (eQuilibrator)
2. rxn42315 | unnamed reaction | NADP + (2R,3S)-4-(phosphonatooxy)butane-1,2,3-triol <=> NADPH + H+ + (3R)-3,4-dihydroxy-1-(phosphonatooxy)butan-2-one | EC 1.1.1.402; dG'0 6.4 +/- 0.3 kcal/mol (eQuilibrator)
3. rxn42989 | unnamed reaction | (3R)-3,4-dihydroxy-1-(phosphonatooxy)butan-2-one <=> Erythrulose 1-phosphate | EC 5.1.3.38; dG'0 0.0 +/- 1.2 kcal/mol (Group contribution)
4. rxn45386 | unnamed reaction | Erythrulose 1-phosphate <=> D-Erythrulose 4-phosphate | EC 5.3.1.33; dG'0 0.0 +/- 1.2 kcal/mol (Group contribution)
5. rxn45643 | unnamed reaction | D-Erythrulose 4-phosphate <=> D-Erythrose4-phosphate | EC 5.3.1.34; dG'0 1.2 +/- 0.5 kcal/mol (eQuilibrator)

The MetaCyc pathway above is erythritol degradation I.
Classes: Erythritol Degradation; Sugar Alcohol Degradation; Sugar Derivative Degradation; Secondary Metabolite Degradation; Degradation/Utilization/Assimilation